Relations of Homo sapiens mononucleotide in HumanCyc, through Pathway Commons
The pairs below are inferred automatically from reactions and complexes. Any citations are for those, not for the pair itself.

mononucleotide is produced from nucleoside 5'-diphosphate(3-); nucleoside 5'-triphoshate; oligonucleotide.